RNF121 (Homo sapiens): relations recorded in Comparative Toxicogenomics Database

RNF121 is affected by N(alpha)-methyl-L-tryptophan [PMID 31054353]; aflatoxin B1 [PMID 27153756]; all-trans-retinoic acid [PMID 23724009]; benzene [PMID 19162166]; bisphenol A [PMID 31601247]; cadmium dichloride [PMID 25596134]; chloroacetaldehyde [PMID 25596134]; cidofovir anhydrous [PMID 25596134]; cisplatin [PMID 25596134, 27392435]; cyclosporin A [PMID 25596134]; deguelin [PMID 33512557]; dioxygen [PMID 25596134]; fulvestrant [PMID 31601247]; ifosfamide [PMID 25596134]; rotenone [PMID 33512557]; valproic acid [PMID 29154799].